Membrane-bound Ni, Fe-hydrogenase (SEED subsystem)

Functional roles, each with the reactions it catalyses.

Uptake hydrogenase large subunit (EC 1.12.99.6)
  rxn10117: 2 H+ [inside] + H2 [inside] + 2-Demethylmenaquinone 8 [inside] => 2 H+ [outside] + 2-Demethylmenaquinol 8 [inside]
  rxn10118: 2 H+ [inside] + H2 [inside] + Ubiquinone-8 [inside] => 2 H+ [outside] + Ubiquinol-8 [inside]
  rxn10119: 2 H+ [inside] + H2 [inside] + Menaquinone 8 [inside] => 2 H+ [outside] + Menaquinol 8 [inside]
Uptake hydrogenase small subunit precursor (EC 1.12.99.6)
  rxn10117: 2 H+ [inside] + H2 [inside] + 2-Demethylmenaquinone 8 [inside] => 2 H+ [outside] + 2-Demethylmenaquinol 8 [inside]
  rxn10118: 2 H+ [inside] + H2 [inside] + Ubiquinone-8 [inside] => 2 H+ [outside] + Ubiquinol-8 [inside]
  rxn10119: 2 H+ [inside] + H2 [inside] + Menaquinone 8 [inside] => 2 H+ [outside] + Menaquinol 8 [inside]
Ni,Fe-hydrogenase I cytochrome b subunit
  rxn10118: 2 H+ [inside] + H2 [inside] + Ubiquinone-8 [inside] => 2 H+ [outside] + Ubiquinol-8 [inside]

Class: Respiration > Electron donating reactions